Category: Klippel-Feil Syndrome
Organism: Homo sapiens
Source: DisGeNet, disease

Members (3):
1. GDF3, GDF6, MEOX1